TAF15: pathway-derived functional interactions
Reactome functional interaction network. Organism: Homo sapiens.

- TAF15 acts on [catalysis] TP53.
- TAF15 is acted on by [catalysis, same complex, shared input] CCNH, CDK7, ERCC2, ERCC3, GTF2F1, GTF2F2, GTF2H1, GTF2H2, GTF2H3, GTF2H4, GTF2H5, MNAT1, POLR2A, POLR2B, POLR2C, POLR2D, POLR2E, POLR2F, POLR2G, POLR2H, POLR2I, POLR2J, POLR2K, POLR2L.
- TAF15 is acted on by [expression control] CTCF, EP300.
- TAF15 is functionally linked, without direction, to [same complex, shared input] GTF2A1, GTF2A2, GTF2B, GTF2E1, GTF2E2.
- TAF15 is functionally linked, without direction, to [same complex] TAF1, TAF10, TAF11, TAF12, TAF13, TAF1L, TAF2, TAF3, TAF4, TAF4B, TAF5, TAF6, TAF7, TAF9, TAF9B, TBP.